A biochemical reaction

## Equation
L-Malyl-CoA <=> Acetyl-CoA + Glyoxylate

## Compounds
  Acetyl-CoA (C00024, C23H38N7O17P3S)
  Glyoxylate (C00048, C2H2O3)
  L-Malyl-CoA (C04348, C25H40N7O20P3S)

## Substrate-product pairs
  Acetyl-CoA / L-Malyl-CoA (RC00307)
  Glyoxylate / L-Malyl-CoA (RC00308)

## Pathways
  Glyoxylate and dicarboxylate metabolism (map00630)
  Methane metabolism (map00680)
  Other carbon fixation pathways (map00720)
  Metabolic pathways (map01100)
  Microbial metabolism in diverse environments (map01120)
  Carbon metabolism (map01200)

## Modules
  Glyoxylate cycle (M00012)
  Formaldehyde assimilation, serine pathway (M00346)
  Ethylmalonyl pathway (M00373)
  3-Hydroxypropionate bi-cycle (M00376)
  Methylaspartate cycle (M00740)

This reaction is L-malyl-CoA glyoxylate-lyase (acetyl-CoA-forming).
KEGG reaction R00473

## Enzymes
  malyl-CoA lyase (EC 4.1.3.24)

## Orthologs
  malyl-CoA/(S)-citramalyl-CoA lyase (mcl, K08691)
  bifunctional (S)-malyl-CoA lyase/thioesterase (aceB, K19282)

## Cross-references
  RHEA: 16632
